INSIG1, insulin induced gene 1 (Homo sapiens)

Lipid-related gene in the LIPID MAPS Proteome Database (LMP006694). Gene ID 3638. UniProt O15503.

Synonyms: CL-6; CL6
Map Location: 7q36
Summary: Oxysterols regulate cholesterol homeostasis through the liver X receptor (LXR)- and sterol regulatory element-binding protein (SREBP)-mediated signaling pathways. This gene is an insulin-induced gene. It encodes an endoplasmic reticulum (ER) membrane protein that plays a critical role in regulating cholesterol concentrations in cells. This protein binds to the sterol-sensing domains of SREBP cleavage-activating protein (SCAP) and HMG CoA reductase, and is essential for the sterol-mediated trafficking of the two proteins. Alternatively spliced transcript variants encoding distinct isoforms have been observed. [provided by RefSeq, Jun 2009]
Function: Mediates feedback control of cholesterol synthesis by controlling SCAP and HMGCR. Functions by blocking the processing of sterol regulatory element-binding proteins (SREBPs). Capable of retaining the SCAP-SREBF2 complex in the ER thus preventing it from escorting SREBPs to the Golgi. Initiates the sterol-mediated ubiquitin-mediated endoplasmic reticulum-associated degradation (ERAD) of HMGCR via recruitment of the reductase to the ubiquitin ligase, AMFR/gp78. May play a role in growth and differentiation of tissues involved in metabolic control. May play a regulatory role during G0/G1 transition of cell growth. {ECO
Induction: By insulin.
Ptm: Ubiquitinated. Subsequent to sterol deprivation, the SCAP- SREBF2 complex becomes dissociated from INSIG1, is then ubiquitinated and degraded in proteasomes. Although ubiquitination is required for rapid INSIG1 degradation, it is not required for release of the SCAP-SREBP complex. Ubiquitinated by RNF139.
Similarity: Belongs to the INSIG family.
Subcellular Location: Endoplasmic reticulum membrane ; Multi-pass membrane protein .
Subunit: Binds to the SCAP-SREBF2 complex only in the presence of sterols. Interacts with RNF139. Interacts with HMGCR (via its SSD); the interaction, accelerated by sterols, leads to the recruitment of HMGCR to AMFR/gp78 for its ubiquitination by the sterol-mediated ERAD pathway. Interacts with AMFR/gp78 (via its membrane domain); the interaction recruits HMCR at the ER membrane for its ubiquitination and degradation by the sterol-mediated ERAD pathway. {ECO
Tissue Specificity: Expressed in all tissues tested with highest expression in the liver.
Reactome pathways: Metabolism; Metabolism of lipids and lipoproteins; Regulation of cholesterol biosynthesis by SREBP (SREBF)
GO process: cell proliferation (TAS); cholesterol biosynthetic process (IEA); cranial suture morphogenesis (IEA); inner ear morphogenesis (IEA); metabolic process (TAS); middle ear morphogenesis (IEA); negative regulation of cargo loading into COPII-coated vesicle (IMP); negative regulation of fat cell differentiation (IEA); negative regulation of fatty acid biosynthetic process (IEA); negative regulation of steroid biosynthetic process (IEA); palate development (IEA); small molecule metabolic process (TAS); SREBP signaling pathway (IDA); triglyceride metabolic process (IEA)
GO component: endoplasmic reticulum (IDA); endoplasmic reticulum membrane (TAS); SREBP-SCAP-Insig complex (IDA)
Domains: Insulin-induced gene 1 protein; Insulin-induced protein family